Ligand: Fabp5
Organism: Mus musculus
Protein name: Fatty acid-binding protein 5

Receptors in cell-cell communication lists:
- Rxra (Retinoic acid receptor RXR-alpha): listed by LIANA mouse consensus, OmniPath ligrecextra; PMID 32196115